EutR regulon
Agrobacterium tumefaciens str. C58 (Cereon), RegPrecise 3

Biological process: Ethanolamine utilization
Effector: Ethanolamine
Regulator family: RpiR
Regulator locus tag: Atu2145
Regulog: EutR - Rhizobiales
Regulator type: Transcription factor
Size: 8 genes in 2 operons
Method: comparative genomics reconstruction; positions are relative to the first gene's start codon

Regulated operons:
Operon eutA-eutT-eutB-Atu2141-Atu2140-eutX-eutY
  Sites: AATGAAGAGAAAATTTCAAA at -98 (score 5.1); TGTGAAGAATTCTTTTCGTC at -56 (score 5.1)
  eutA (Atu2144): putative N-formylglutamate amidohydrolase family protein
  eutT (Atu2143): Ethanolamine permease, APC family
  eutB (Atu2142): glutamine synthetase family protein
  Atu2141: hypothetical protein
  Atu2140: hypothetical protein
  eutX (Atu2139): Aldehyde dehydrogenase (EC 1.2.1.3)
  eutY (Atu2138): Alcohol dehydrogenase (EC 1.1.1.1)
Operon eutR
  Sites: GACGAAAAGAATTCTTCACA at -136 (score 5.1); TTTGAAATTTTCTCTTCATT at -94 (score 5.1)
  eutR (Atu2145): Transcriptional regulator of ethanolamine utilization, RpiR family
